dihydrophenazinedicarboxylate synthase
Rhea reaction RHEA:49892

Enzyme classification: EC 1.10.3.16, dihydrophenazinedicarboxylate synthase
Equation: (1R,10aS)-1,4,10,10a-tetrahydrophenazine-1,6-dicarboxylate + O2 = (5aS)-5,5a-dihydrophenazine-1,6-dicarboxylate + H2O2
Left side:
- (1R,10aS)-1,4,10,10a-tetrahydrophenazine-1,6-dicarboxylate: CHEBI:131973; formula C14H10N2O4, charge -2; SMILES O=C([O-])c1cccc2c1N=C1CC=C[C@@H](C(=O)[O-])[C@@H]1N2
- O2 [dioxygen]: CHEBI:15379; formula O2, charge 0; SMILES O=O
Right side:
- (5aS)-5,5a-dihydrophenazine-1,6-dicarboxylate: CHEBI:131978; formula C14H8N2O4, charge -2; SMILES O=C([O-])C1=CC=CC2=Nc3c(cccc3C(=O)[O-])N[C@@H]12
- H2O2 [hydrogen peroxide]: CHEBI:16240; formula H2O2, charge 0; SMILES OO
Reaction SMILES (left to right): [H][C@@]12NC3=C(/N=C\1CC=C[C@H]2C(=O)[O-])C(C(=O)[O-])=CC=C3.O=O>>[H][C@@]12NC3=C(/N=C\1C=CC=C2C(=O)[O-])C(C(=O)[O-])=CC=C3.[H]OO[H]
Status: approved, chemically balanced.
Cross-references: MetaCyc RXN-17685; KEGG R11490

Enzymes curated in Swiss-Prot (3 proteins, 3 organisms):
- Burkholderia lata (strain ATCC 17760 / DSM 23089 / LMG 22485 / NCIMB 9086 / R18194 / 383): phzG, Dihydrophenazinedicarboxylate synthase (Q396C5; physiological direction left-to-right; experimental; PMID:23897464)
- Pseudomonas fluorescens: phzG, Dihydrophenazinedicarboxylate synthase (Q51793; physiological direction left-to-right; experimental; PMID:23897464)
- Pseudomonas chlororaphis (Pseudomonas aureofaciens): phzD, Dihydrophenazinedicarboxylate synthase (Q51521; physiological direction left-to-right; by similarity)

Literature: PMID:23897464
